Reaction: ATP + Coenzyme A + cis-2-Methyl-5-isopropylhexa-2,5-dienoic acid <-> Phosphate + AMP + cis-2-Methyl-5-isopropylhexa-2,5-dienoyl-CoA (SABIO-RK)